# Type I diabetes mellitus - Homo sapiens (human)
KEGG pathway hsa04940
Organism: Homo sapiens (human) (Eukaryotes > Animals > Mammals > Primates)
Class: Human Diseases > Endocrine and metabolic disease

Type I diabetes mellitus is a disease that results from autoimmune destruction of the insulin-producing beta-cells. Certain beta-cell proteins act as autoantigens after being processed by antigen-presenting cell (APC), such as macrophages and dendritic cells, and presented in a complex with MHC-II molecules on the surface of the APC. Then immunogenic signals from APC activate CD4+ T cells, predominantly of the Th1 subset. Antigen-activated Th1 cells produce IL-2 and IFNgamma. They activate macrophages and cytotoxic CD8+ T cells, and these effector cells may kill islet beta-cells by one or both of two types of mechanisms: (1) direct interactions of antigen-specific cytotoxic T cells with a beta-cell autoantigen-MHC-I complex on the beta-cell, and (2) non-specific inflammatory mediators, such as free radicals/oxidants and cytokines (IL-1, TNFalpha, TNFbeta, IFNgamma). Type I diabetes is a polygenic disease. One of the principle determining genetic factors in diabetes incidence is the inheritance of mutant MHC-II alleles. Another plausible candidate gene is the insulin gene.

## Interactions and regulation
Key: -> activation, -| inhibition, => induced expression, =| repressed expression, --- binding, -+- dissociation, ..> indirect effect, -/- lost interaction, ... state change.
CD80/CD86 -> CD28
FASLG -> FAS

## Genes
CPE (1363): carboxypeptidase E [K01294; EC 3.4.17.10]
GAD1 (2571): glutamate decarboxylase 1 [K01580; EC 4.1.1.15]
GAD2 (2572): glutamate decarboxylase 2 [K01580; EC 4.1.1.15]
GZMB (3002): granzyme B [K01353; EC 3.4.21.79]
HLA-A (3105): major histocompatibility complex, class I, A [K06751]
HLA-B (3106): major histocompatibility complex, class I, B [K06751]
HLA-C (3107): major histocompatibility complex, class I, C [K06751]
HLA-DMA (3108): major histocompatibility complex, class II, DM alpha [K06752]
HLA-DMB (3109): major histocompatibility complex, class II, DM beta [K06752]
HLA-DOA (3111): major histocompatibility complex, class II, DO alpha [K06752]
HLA-DOB (3112): major histocompatibility complex, class II, DO beta [K06752]
HLA-DPA1 (3113): major histocompatibility complex, class II, DP alpha 1 [K06752]
HLA-DPB1 (3115): major histocompatibility complex, class II, DP beta 1 [K06752]
HLA-DQA1 (3117): major histocompatibility complex, class II, DQ alpha 1 [K06752]
HLA-DQA2 (3118): major histocompatibility complex, class II, DQ alpha 2 [K06752]
HLA-DQB1 (3119): major histocompatibility complex, class II, DQ beta 1 [K06752]
HLA-DQB2 (3120): major histocompatibility complex, class II, DQ beta 2 [K06752]
HLA-DRA (3122): major histocompatibility complex, class II, DR alpha [K06752]
HLA-DRB1 (3123): major histocompatibility complex, class II, DR beta 1 [K06752]
HLA-DRB3 (3125): major histocompatibility complex, class II, DR beta 3 [K06752]
HLA-DRB4 (3126): major histocompatibility complex, class II, DR beta 4 [K06752]
HLA-DRB5 (3127): major histocompatibility complex, class II, DR beta 5 [K06752]
HLA-E (3133): major histocompatibility complex, class I, E [K06751]
HLA-F (3134): major histocompatibility complex, class I, F [K06751]
HLA-G (3135): major histocompatibility complex, class I, G [K06751]
HSPD1 (3329): heat shock protein family D (Hsp60) member 1 [K04077; EC 5.6.1.7]
ICA1 (3382): islet cell autoantigen 1 [K19863]
IFNG (3458): interferon gamma [K04687]
FAS (355): Fas cell surface death receptor [K04390]
IL1A (3552): interleukin 1 alpha [K04383]
IL1B (3553): interleukin 1 beta [K04519]
IL2 (3558): interleukin 2 [K05429]
FASLG (356): Fas ligand [K04389]
IL12A (3592): interleukin 12A [K05406]
IL12B (3593): interleukin 12B [K05425]
INS (3630): insulin [K04526]
LTA (4049): lymphotoxin alpha [K05468]
PRF1 (5551): perforin 1 [K07818]
PTPRN (5798): protein tyrosine phosphatase receptor type N [K07817; EC 3.1.3.48]
PTPRN2 (5799): protein tyrosine phosphatase receptor type N2 [K07817; EC 3.1.3.48]
TNF (7124): tumor necrosis factor [K03156]
CD28 (940): CD28 molecule [K06470]
CD80 (941): CD80 molecule [K05412]
CD86 (942): CD86 molecule [K05413]

## Compounds on the reference map, across all species
Hydrogen peroxide; Nitric oxide; Superoxide

## Diseases
Type 1 diabetes mellitus (H00408)

## Drugs
Lisofylline (USAN/INN)

## Related pathways
Apoptosis; T cell receptor signaling pathway

## References
Rabinovitch A and Suarez-Pinzon WL. Cytokines and their roles in pancreatic islet beta-cell destruction and insulin-dependent diabetes mellitus. Biochem Pharmacol 55:1139-49 (1998) PMID:9719467
Cox NJ et al. Seven regions of the genome show evidence of linkage to type 1 diabetes in a consensus analysis of 767 multiplex families. Am J Hum Genet 69:820-30 (2001) doi:10.1086/323501
Davies JL et al. A genome-wide search for human type 1 diabetes susceptibility genes. Nature 371:130-6 (1994) PMID:8072542
Fujisawa T et al. Class I HLA is associated with age-at-onset of IDDM, while class II HLA confers susceptibility to IDDM. Diabetologia 38:1493-5 (1995) PMID:8786033
Jaeckel E et al. Normal incidence of diabetes in NOD mice tolerant to glutamic acid decarboxylase. J Exp Med 197:1635-44 (2003) doi:10.1084/jem.20030215
Nakayama M et al. Prime role for an insulin epitope in the development of type 1 diabetes in NOD mice. Nature 435:220-3 (2005) doi:10.1038/nature03523
Kent SC et al. Expanded T cells from pancreatic lymph nodes of type 1 diabetic subjects recognize an insulin epitope. Nature 435:224-8 (2005) doi:10.1038/nature03625
Lieberman SM and DiLorenzo TP. A comprehensive guide to antibody and T-cell responses in type 1 diabetes. Tissue Antigens 62:359-77 (2003) doi:10.1034/j.1399-0039.2003.00152.x
Lord SJ et al. Granzyme B: a natural born killer. Immunol Rev 193:31-8 (2003) doi:10.1034/j.1600-065X.2003.00044.x
